Reaction: ATP + Isobutanoate <-> ADP + 2-Methylpropanoyl phosphate (SABIO-RK)

Clostridium butyricum: butyrate kinase (EC 2.7.2.7). Source: Enzymatic Phosphorylation of Butyrate (PMID 13923331).
  - Isobutanoate + ATP => ADP + 2-Methylpropanoyl phosphate; rate law Michaelis-Menten; pH 7.2, 30 °C; concentration(ATP) 0.01 M, concentration(unknown compound) 0.0235 mg/ml, Km(Isobutanoate) 0.009 M, concentration(Isobutanoate) 0 to 0.4 M